PpGpp biosynthesis in Myxococcus xanthus

Class: Purine metabolism

Sub-pathway: ppGpp from GTP
Step 1 of 2: GTP pyrophosphokinase, gene relA, UniProt O52177, EC 2.7.6.5
  GTP + ATP = guanosine 3'-diphosphate 5'-triphosphate + AMP [RHEA:22088]
